raloxifene
Type: chemical
Organism: Homo sapiens
Identifier: CHEBI:8772

Targets:
raloxifene (chemical) down-regulates the activity of ESR1 by chemical inhibition. PMID 9048584